A biochemical reaction

## Equation
ATP + trans-Cinnamate + CoA <=> AMP + Diphosphate + Cinnamoyl-CoA

## Compounds
* ATP (C00002, C10H16N5O13P3)
* CoA (C00010, C21H36N7O16P3S)
* Diphosphate (C00013, H4P2O7)
* AMP (C00020, C10H14N5O7P)
* trans-Cinnamate (C00423, C9H8O2)
* Cinnamoyl-CoA (C00540, C30H42N7O17P3S)

## Substrate-product pairs
* CoA / Cinnamoyl-CoA (RC00004)
* trans-Cinnamate / Cinnamoyl-CoA (RC00131)

## Pathways
* Phenylpropanoid biosynthesis (map00940)
* Metabolic pathways (map01100)
* Biosynthesis of secondary metabolites (map01110)

This reaction is trans-cinnamate:CoA ligase (AMP-forming).
KEGG reaction R02255

## Enzymes
* 4-coumarate---CoA ligase (EC 6.2.1.12)

## Orthologs
* 4-coumarate--CoA ligase (K01904): Arabidopsis 4CL1, ACOS5, 4CL3, 4CL5, 4CL2, AT4G05160, AT4G19010, AT5G63380

## Cross-references
* RHEA: 64791
